Curated chemical-gene interactions, Comparative Toxicogenomics Database
Organism: Rattus norvegicus

The compound results in increased expression of protein:
- Cyp2b1, Cyp2b2, Ephx1, Gsta2 (PMID 10190572)

The compound results in increased expression of mRNA:
- Ephx1, Gsta2 (PMID 10190572)

Interactions in context:
- the compound inhibits the reaction [Asbestos, Amosite results in increased expression of COL1A1 mRNA] (PMID 11306436)
- the compound inhibits the reaction [Reactive Oxygen Species results in decreased expression of EPO protein] (PMID 9927288)
- the compound inhibits the reaction [Reactive Oxygen Species results in increased expression of HBEGF mRNA] (PMID 7635938)
- the compound inhibits the reaction [Asbestos, Crocidolite results in increased expression of IL1A mRNA] (PMID 7539275)
- the compound inhibits the reaction [Asbestos, Amosite results in increased expression of PDGFA mRNA] (PMID 11306436)
- the compound inhibits the reaction [Asbestos, Amosite results in increased expression of TGFB1 mRNA] (PMID 11306436)
- the compound inhibits the reaction [Particulate Matter results in increased expression of TGFB1 mRNA] (PMID 12649123)
- the compound inhibits the reaction [Tobacco Smoke Pollution results in increased expression of TGFB1 protein] (PMID 15994428)
- the compound inhibits the reaction [Asbestos, Crocidolite results in increased expression of TNF mRNA] (PMID 7539275)
- the compound inhibits the reaction [Asbestos, Crocidolite results in increased secretion of TNF protein] (PMID 7539275)
- the compound inhibits the reaction [ferrous sulfate promotes the reaction [Hydrogen Peroxide results in increased secretion of TNF protein]] (PMID 7539275)

Compound: tetramethylthiourea (MeSH C019107)
